Pathway figure: Reactive oxygen species (ROS)/VEGF pathway
Paper: Cognitive Decline, Dementia, Alzheimer’s Disease and Presbycusis: Examination of the Possible Molecular Mechanism. Yilin Shen, et al. Front Neurosci. 2018;12:394. PMC6002513, F2
Automatic matches of the figure's words to Homo sapiens gene names (unchecked): VEGFC, APP, PGF, VEGFA, VEGFD, VEGFB

Caption: Reactive oxygen species (ROS)/VEGF pathway. Aging often causes reduced ROS clearance and increased ROS activity. Accumulation of ROS in cells can cause mtDNA mutations and mitochondrial dysfunction and then result in decreased levels of VEGF. Decreased levels of VEGF may lead to Aβ deposition and hamper the repair of hair cells and spiral ganglions in the inner ear as well as the reconstruction of blood vessels in the brain, resulting in dementia or presbycusis. Further studies are still needed to determine whether there is a time order of the occurrence of both diseases and whether hearing loss caused by a decrease of VEGF will further increase the risk of dementia and its progression.
